Possible Homo sapiens genes, matched automatically to the figure's text: FUT3, FUT1, FUT7, FUT4, FUT2, FUT6, FUT5, GMDS, FUT8, POFUT1, POFUT2
Possible Mus musculus genes, matched automatically to the figure's text: ac, Fut1, Fut7, Fut4, Fut2, Gmds, Fut8, Pofut1, Pofut2, oh

Caption: Structure and biosynthesis of fucosylated glycans. (A) Structures of fucosylated glycans in mammals. Note that Lewis (Le)-type glycans can be fucosylated on the Gal or GlcNAc, or both. (B) Schematic drawing of the biosynthetic pathway of fucosylated glycans in cells. GDP-6-Alk-Fuc inhibits FX. Ac4 indicates a peracetylated form. (C) Chemical structures of Fuc and its analogs used in this study. (D) Chemical structures of GDP-Fuc and its analogs used in this study.
Paper: Differential Labeling of Glycoproteins with Alkynyl Fucose Analogs. Chenyu Ma, et al. Int J Mol Sci. 2020 Sep;21(17):6007. PMC7503990, F1
Pathway figure: Structure and biosynthesis of fucosylated glycans
